One lipid class (a kind of Ganglioside), from SwissLipids.
SMILES: O([C@@H]1[C@H](O[C@@H](OC[C@@H]([C@@H](*)O)NC(*)=O)[C@@H]([C@H]1O)O)CO)[C@H]2[C@@H]([C@H]([C@H]([C@H](O2)CO)O[C@H]3[C@@H]([C@H]([C@H]([C@H](O3)CO)O)O[C@H]4[C@@H]([C@H]([C@H]([C@H](O4)CO)O)O[C@H]5[C@@H]([C@H]([C@@H]([C@H](O5)CO)O[C@H]6[C@@H]([C@H]([C@H]([C@H](O6)CO)O)O)O)O[C@@H]7O[C@H]([C@H]([C@H]([C@@H]7O)O)O)C)NC(C)=O)O)NC(C)=O)O[C@@]8(C[C@@H]([C@H]([C@@](O8)([C@@H]([C@@H](CO)O)O)[H])NC(C)=O)O)C(=O)[O-])O

Name of this entry: alpha-L-fucosyl-(1->3)-[beta-D-galactosyl-(1->4)]-N-acetyl-beta-D-glucosaminyl-(1->3)-beta-D-galactosyl-(1->3)-N-acetyl-beta-D-galactosaminyl-(1->4)-[N-acetyl-alpha-neuraminosyl-(2->3)]-beta-D-galactosyl-(1->4)-beta-D-glucosyl-(11')-ceramide(1-).